Candidate Homo sapiens genes, from OCR of the figure and alias matching: AHR, ARNT, TF, EGFR, CYP1A1, CYP1B1, AHRR

Caption: AHR-dependent signaling pathways. Inactive AHR is part of a cytosolic multiprotein. complex consisting of a HSP90 dimer, other chaperone molecules and tyrosine kinase c-Src. Upon ligand binding, the multiprotein complex dissociates and AHR translocates into the nucleus. Nuclear AHR heterodimerizes with ARNT and binds to the enhancer region of target genes, for instance encoding CYP1A1, CYP1B1, and AHRR, to enhance their expression. In addition to this canonical pathway, the AHR ligand-driven release of c-Src from the cytosolic multiportion complex may stimulate EGFR and downstream mitogen-activated protein kinases, resulting in the transcriptional induction of another set of genes.
Paper: The Aryl Hydrocarbon Receptor in the Pathogenesis of Environmentally-Induced Squamous Cell Carcinomas of the Skin. Christian Vogeley, et al. Front Oncol. 2022;12:841721. PMC8927079, F1
Pathway figure: Aryl Hydrocarbon Receptor in the Pathogenesis of Environmentally-Induced Squamous Cell Carcinomas of the Skin
